Organism: Shigella boydii serotype 18 (strain CDC 3083-94 / BS512)

Sub-pathway: L-leucine from 3-methyl-2-oxobutanoate
Step 1 of 4: 2-isopropylmalate synthase, gene leuA (SbBS512_E0068), UniProt B2U281, EC 2.3.3.13
  3-methyl-2-oxobutanoate + acetyl-CoA + H2O = (2S)-2-isopropylmalate + CoA + H(+) [RHEA:21524]
  Cofactors: Mn(2+)
  Location: Cytoplasm
  Evidence for the pathway: by sequence model
Step 2 of 4: 3-isopropylmalate dehydratase large subunit, gene leuC (SbBS512_E0066), UniProt B2U279, EC 4.2.1.33
  (2R,3S)-3-isopropylmalate = (2S)-2-isopropylmalate [RHEA:32287]
  Cofactors: [4Fe-4S] cluster
  Evidence for the pathway: by sequence model
Step 2 of 4: 3-isopropylmalate dehydratase small subunit, gene leuD (SbBS512_E0065), UniProt B2U278, EC 4.2.1.33
  (2R,3S)-3-isopropylmalate = (2S)-2-isopropylmalate [RHEA:32287]
  Function: Catalyzes the isomerization between 2-isopropylmalate and 3-isopropylmalate, via the formation of 2-isopropylmaleate.
  Evidence for the pathway: by sequence model

Pathway: L-leucine biosynthesis (amino-acid biosynthesis) in Shigella boydii serotype 18 (strain CDC 3083-94 / BS512).
